One subsystem of Zhuang2011 - Ecoli FBA with membrane economics (BioModels MODEL1105030000), a genome-scale metabolic model of Escherichia coli: 247 reactions and 4 genes (part 2 of 2).

123. Glycine betaine transport via diffusion extracellular to periplasm
   Glycine-betaine [extracellular] ⇌ Glycine-betaine [periplasm]
   Genes: phoE [b0241] or ompF [b0929] or ompN [b1377] or ompC [b2215]

124. Glycerol 2 phosphate transport via diffusion extracellular to periplasm
   Glycerol-2-phosphate [extracellular] ⇌ Glycerol-2-phosphate [periplasm]
   Genes: phoE [b0241] or ompF [b0929] or ompN [b1377] or ompC [b2215]

125. Glycerol 3 phosphate transport via diffusion extracellular to periplasm
   Glycerol-3-phosphate [extracellular] ⇌ Glycerol-3-phosphate [periplasm]
   Genes: phoE [b0241] or ompF [b0929] or ompN [b1377] or ompC [b2215]

126. D glycerate transport via diffusion extracellular to periplasm
   R-Glycerate [extracellular] ⇌ R-Glycerate [periplasm]
   Genes: phoE [b0241] or ompF [b0929] or ompN [b1377] or ompC [b2215]

127. glycolate transport via diffusion extracellular to periplasm
   Glycolate [extracellular] ⇌ Glycolate [periplasm]
   Genes: phoE [b0241] or ompF [b0929] or ompN [b1377] or ompC [b2215]

128. glycerol transport via diffusion extracellular to periplasm
   Glycerol [extracellular] ⇌ Glycerol [periplasm]
   Genes: phoE [b0241] or ompF [b0929] or ompN [b1377] or ompC [b2215]

129. Glycine transport via diffusion extracellular to periplasm
   Glycine [extracellular] ⇌ Glycine [periplasm]
   Genes: phoE [b0241] or ompF [b0929] or ompN [b1377] or ompC [b2215]

130. GMP transport via diffusion extracellular to periplasm
   GMP [extracellular] ⇌ GMP [periplasm]
   Genes: phoE [b0241] or ompF [b0929] or ompN [b1377] or ompC [b2215]

131. guanosine transport via diffusion extracellular to periplasm
   Guanosine [extracellular] ⇌ Guanosine [periplasm]
   Genes: phoE [b0241] or ompF [b0929] or ompN [b1377] or ompC [b2215]

132. glutathione ox transport via diffusion extracellular to periplasm
   Oxidized-glutathione [extracellular] ⇌ Oxidized-glutathione [periplasm]
   Genes: phoE [b0241] or ompF [b0929] or ompN [b1377] or ompC [b2215]

133. glutathione transport via diffusion extracellular to periplasm
   Reduced-glutathione [extracellular] ⇌ Reduced-glutathione [periplasm]
   Genes: phoE [b0241] or ompF [b0929] or ompN [b1377] or ompC [b2215]

134. GTP transport via diffusion extracellular to periplasm
   GTP [extracellular] ⇌ GTP [periplasm]
   Genes: phoE [b0241] or ompF [b0929] or ompN [b1377] or ompC [b2215]

135. hydrogen peroxide transport via diffusion external
   Hydrogen-peroxide [extracellular] ⇌ Hydrogen-peroxide [periplasm]
   Genes: phoE [b0241] or ompF [b0929] or ompN [b1377] or ompC [b2215]

136. h2s transport via diffusion extracellular to periplasm
   Hydrogen-sulfide [extracellular] ⇌ Hydrogen-sulfide [periplasm]
   Genes: phoE [b0241] or ompF [b0929] or ompN [b1377] or ompC [b2215]

137. hydrogen transport via diffusion extracellular to periplasm
   H2 [extracellular] ⇌ H2 [periplasm]
   Genes: phoE [b0241] or ompF [b0929] or ompN [b1377] or ompC [b2215]

138. 3 hydroxycinnamic acid transport via diffusion extracellular to periplasm
   3-hydroxycinnamic-acid [extracellular] ⇌ 3-hydroxycinnamic-acid [periplasm]
   Genes: phoE [b0241] or ompF [b0929] or ompN [b1377] or ompC [b2215]

139. mercury Hg2 transport via diffusion extracellular to periplasm
   Hg2 [extracellular] ⇌ Hg2 [periplasm]
   Genes: phoE [b0241] or ompF [b0929] or ompN [b1377] or ompC [b2215]

140. L histidine transport via diffusion extracellular to periplasm
   L-Histidine [extracellular] ⇌ L-Histidine [periplasm]
   Genes: phoE [b0241] or ompF [b0929] or ompN [b1377] or ompC [b2215]

141. L homoserine transport via diffusion extracellular to periplasm
   L-Homoserine [extracellular] ⇌ L-Homoserine [periplasm]
   Genes: phoE [b0241] or ompF [b0929] or ompN [b1377] or ompC [b2215]

142. 3 3 hydroxyphenyl propionate transport via diffusion extracellular to periplasm
   3-3-hydroxy-phenyl-propionate [extracellular] ⇌ 3-3-hydroxy-phenyl-propionate [periplasm]
   Genes: phoE [b0241] or ompF [b0929] or ompN [b1377] or ompC [b2215]

143. Hexanoate transport via diffusion extracellular to periplasm
   Hexanoate-n-C60 [extracellular] ⇌ Hexanoate-n-C60 [periplasm]
   Genes: phoE [b0241] or ompF [b0929] or ompN [b1377] or ompC [b2215]

144. Hypoxanthine transport via diffusion extracellular to periplasm
   Hypoxanthine [extracellular] ⇌ Hypoxanthine [periplasm]
   Genes: phoE [b0241] or ompF [b0929] or ompN [b1377] or ompC [b2215]

145. proton transport via diffusion extracellular to periplasm
   H [extracellular] ⇌ H [periplasm]
   Genes: ompF [b0929] or ompN [b1377] or ompC [b2215] or phoE [b0241]

146. L idonate transport via diffusion extracellular to periplasm
   L-Idonate [extracellular] ⇌ L-Idonate [periplasm]
   Genes: phoE [b0241] or ompF [b0929] or ompN [b1377] or ompC [b2215]

147. L isoleucine transport via diffusion extracellular to periplasm
   L-Isoleucine [extracellular] ⇌ L-Isoleucine [periplasm]
   Genes: phoE [b0241] or ompF [b0929] or ompN [b1377] or ompC [b2215]

148. IMP transport via diffusion extracellular to periplasm
   IMP [extracellular] ⇌ IMP [periplasm]
   Genes: phoE [b0241] or ompF [b0929] or ompN [b1377] or ompC [b2215]

149. Indole transport via diffusion extracellular to periplasm
   Indole [extracellular] ⇌ Indole [periplasm]
   Genes: phoE [b0241] or ompF [b0929] or ompN [b1377] or ompC [b2215]

150. inositol transport via diffusion extracellular to periplasm
   myo-Inositol [extracellular] ⇌ myo-Inositol [periplasm]
   Genes: phoE [b0241] or ompF [b0929] or ompN [b1377] or ompC [b2215]

151. isethionate transport via diffusion extracellular to periplasm
   Isethionic-acid [extracellular] ⇌ Isethionic-acid [periplasm]
   Genes: phoE [b0241] or ompF [b0929] or ompN [b1377] or ompC [b2215]

152. potassium transport via diffusion extracellular to periplasm
   potassium [extracellular] ⇌ potassium [periplasm]
   Genes: phoE [b0241] or ompF [b0929] or ompN [b1377] or ompC [b2215]

153. Lactose transport via diffusion extracellular to periplasm
   Lactose [extracellular] ⇌ Lactose [periplasm]
   Genes: phoE [b0241] or ompF [b0929] or ompN [b1377] or ompC [b2215]

154. L leucine transport via diffusion extracellular to periplasm
   L-Leucine [extracellular] ⇌ L-Leucine [periplasm]
   Genes: phoE [b0241] or ompF [b0929] or ompN [b1377] or ompC [b2215]

155. L lysine transport via diffusion extracellular to periplasm
   L-Lysine [extracellular] ⇌ L-Lysine [periplasm]
   Genes: phoE [b0241] or ompF [b0929] or ompN [b1377] or ompC [b2215]

156. L Lyxose transport via diffusion extracellular to periplasm
   L-Lyxose [extracellular] ⇌ L-Lyxose [periplasm]
   Genes: phoE [b0241] or ompF [b0929] or ompN [b1377] or ompC [b2215]

157. L lactate transport via diffusion extracellular to periplasm
   L-Lactate [extracellular] ⇌ L-Lactate [periplasm]
   Genes: phoE [b0241] or ompF [b0929] or ompN [b1377] or ompC [b2215]

158. D Malate transport via diffusion extracellular to periplasm
   D-Malate [extracellular] ⇌ D-Malate [periplasm]
   Genes: ompN [b1377] or ompF [b0929] or ompC [b2215] or phoE [b0241]

159. Malate transport via diffusion extracellular to periplasm
   L-Malate [extracellular] ⇌ L-Malate [periplasm]
   Genes: phoE [b0241] or ompF [b0929] or ompN [b1377] or ompC [b2215]

160. Mannose 6 phosphate transport via diffusion extracellular to periplasm
   D-Mannose-6-phosphate [extracellular] ⇌ D-Mannose-6-phosphate [periplasm]
   Genes: phoE [b0241] or ompF [b0929] or ompN [b1377] or ompC [b2215]

161. 2 O alpha mannosyl D glycerate transport via diffusion extracellular to periplasm
   2-alpha-D-Mannosyl-D-glycerate [extracellular] ⇌ 2-alpha-D-Mannosyl-D-glycerate [periplasm]
   Genes: phoE [b0241] or ompF [b0929] or ompN [b1377] or ompC [b2215]

162. D mannose transport via diffusion extracellular to periplasm
   D-Mannose [extracellular] ⇌ D-Mannose [periplasm]
   Genes: phoE [b0241] or ompF [b0929] or ompN [b1377] or ompC [b2215]

163. melibiose transport via diffusion extracellular to periplasm
   Melibiose [extracellular] ⇌ Melibiose [periplasm]
   Genes: phoE [b0241] or ompF [b0929] or ompN [b1377] or ompC [b2215]

164. D methionine transport via diffusion extracellular to periplasm
   D-Methionine [extracellular] ⇌ D-Methionine [periplasm]
   Genes: ompN [b1377] or ompC [b2215] or phoE [b0241] or ompF [b0929]

165. L methionine S oxide diffusion extracellular
   L-Methionine-Sulfoxide [extracellular] ⇌ L-Methionine-Sulfoxide [periplasm]
   Genes: phoE [b0241] or ompF [b0929] or ompN [b1377] or ompC [b2215]

166. L methionine R oxide diffusion extracellular
   L-methionine-R-sulfoxide [extracellular] ⇌ L-methionine-R-sulfoxide [periplasm]
   Genes: phoE [b0241] or ompF [b0929] or ompN [b1377] or ompC [b2215]

167. L methionine transport via diffusion extracellular to periplasm
   L-Methionine [extracellular] ⇌ L-Methionine [periplasm]
   Genes: phoE [b0241] or ompF [b0929] or ompN [b1377] or ompC [b2215]

168. magnesium Mg2 transport via diffusion extracellular to periplasm
   magnesium [extracellular] ⇌ magnesium [periplasm]
   Genes: phoE [b0241] or ompF [b0929] or ompN [b1377] or ompC [b2215]

169. S methyl L methionine transport via diffusion extracellular to periplasm
   S-Methyl-L-methionine [extracellular] ⇌ S-Methyl-L-methionine [periplasm]
   Genes: phoE [b0241] or ompF [b0929] or ompN [b1377] or ompC [b2215]

170. mannitol transport via diffusion extracellular to periplasm
   D-Mannitol [extracellular] ⇌ D-Mannitol [periplasm]
   Genes: phoE [b0241] or ompF [b0929] or ompN [b1377] or ompC [b2215]

171. Manganese Mn2 transport via diffusion extracellular to periplasm
   Mn2 [extracellular] ⇌ Mn2 [periplasm]
   Genes: phoE [b0241] or ompF [b0929] or ompN [b1377] or ompC [b2215]

172. molybdate transport via diffusion extracellular to periplasm
   Molybdate-MoO4 [extracellular] ⇌ Molybdate-MoO4 [periplasm]
   Genes: phoE [b0241] or ompF [b0929] or ompN [b1377] or ompC [b2215]

173. methanesulfonate transport via diffusion extracellular to periplasm
   methanesulfonate [extracellular] ⇌ methanesulfonate [periplasm]
   Genes: phoE [b0241] or ompF [b0929] or ompN [b1377] or ompC [b2215]

174. nitrious oxide transport via diffusion extracellular to periplasm
   Nitrous-oxide [extracellular] ⇌ Nitrous-oxide [periplasm]
   Genes: phoE [b0241] or ompF [b0929] or ompN [b1377] or ompC [b2215]

175. Nicotinic acid transport via diffusion extracellular to periplasm
   Nicotinate [extracellular] ⇌ Nicotinate [periplasm]
   Genes: phoE [b0241] or ompF [b0929] or ompN [b1377] or ompC [b2215]

176. sodium transport via diffusion extracellular to periplasm
   Sodium [extracellular] ⇌ Sodium [periplasm]
   Genes: phoE [b0241] or ompF [b0929] or ompN [b1377] or ompC [b2215]

177. ammonia transport via diffusion extracellular to periplasm
   Ammonium [extracellular] ⇌ Ammonium [periplasm]
   Genes: phoE [b0241] or ompF [b0929] or ompN [b1377] or ompC [b2215]

178. nickel transport via diffusion extracellular to periplasm
   nickel [extracellular] ⇌ nickel [periplasm]
   Genes: phoE [b0241] or ompF [b0929] or ompN [b1377] or ompC [b2215]

179. NMN transport via diffusion extracellular to periplasm
   NMN [extracellular] ⇌ NMN [periplasm]
   Genes: phoE [b0241] or ompF [b0929] or ompN [b1377] or ompC [b2215]

180. nitrite transport via diffusion extracellular to periplasm
   Nitrite [extracellular] ⇌ Nitrite [periplasm]
   Genes: phoE [b0241] or ompF [b0929] or ompN [b1377] or ompC [b2215]

181. nitrate transport via diffusion extracellular to periplasm
   Nitrate [extracellular] ⇌ Nitrate [periplasm]
   Genes: phoE [b0241] or ompF [b0929] or ompC [b2215] or ompN [b1377]

182. nitric oxide transport via diffusion extracellular to periplasm
   Nitric-oxide [extracellular] ⇌ Nitric-oxide [periplasm]
   Genes: phoE [b0241] or ompF [b0929] or ompN [b1377] or ompC [b2215]

183. superoxide anion transport via diffusion extracellular to periplasm
   Superoxide-anion [extracellular] ⇌ Superoxide-anion [periplasm]
   Genes: phoE [b0241] or ompF [b0929] or ompN [b1377] or ompC [b2215]

184. oxygen transport via diffusion extracellular to periplasm
   O2 [extracellular] ⇌ O2 [periplasm]
   Genes: phoE [b0241] or ompF [b0929] or ompN [b1377] or ompC [b2215]

185. Octanoate transport via diffusion extracellular to periplasm
   octanoate-n-C80 [extracellular] ⇌ octanoate-n-C80 [periplasm]
   Genes: phoE [b0241] or ompF [b0929] or ompN [b1377] or ompC [b2215]

186. ornithine transport via diffusion extracellular to periplasm
   Ornithine [extracellular] ⇌ Ornithine [periplasm]
   Genes: phoE [b0241] or ompF [b0929] or ompN [b1377] or ompC [b2215]

187. Orotate transport via diffusion extracellular to periplasm
   Orotate [extracellular] ⇌ Orotate [periplasm]
   Genes: ompN [b1377] or ompF [b0929] or phoE [b0241] or ompC [b2215]

188. phenethylacetaldehyde transport via diffusion extracellular to periplasm
   Phenylacetaldehyde [extracellular] ⇌ Phenylacetaldehyde [periplasm]
   Genes: phoE [b0241] or ompF [b0929] or ompN [b1377] or ompC [b2215]

189. phenethylamine transport via diffusion extracellular to periplasm
   Phenethylamine [extracellular] ⇌ Phenethylamine [periplasm]
   Genes: phoE [b0241] or ompF [b0929] or ompN [b1377] or ompC [b2215]

190. L phenylalanine transport via diffusion extracellular to periplasm
   L-Phenylalanine [extracellular] ⇌ L-Phenylalanine [periplasm]
   Genes: phoE [b0241] or ompF [b0929] or ompN [b1377] or ompC [b2215]

191. phosphate transport via diffusion extracellular to periplasm
   Phosphate [extracellular] ⇌ Phosphate [periplasm]
   Genes: phoE [b0241] or ompF [b0929] or ompN [b1377] or ompC [b2215]

192. Pantothenate transport via diffusion extracellular to periplasm
   R-Pantothenate [extracellular] ⇌ R-Pantothenate [periplasm]
   Genes: phoE [b0241] or ompF [b0929] or ompN [b1377] or ompC [b2215]

193. propanal transport via diffusion extracellular to periplasm
   Propanal [extracellular] ⇌ Propanal [periplasm]
   Genes: phoE [b0241] or ompF [b0929] or ompN [b1377] or ompC [b2215]

194. propionate transport via diffusion
   Propionate-n-C30 [extracellular] ⇌ Propionate-n-C30 [periplasm]
   Genes: ompN [b1377] or ompF [b0929] or ompC [b2215] or phoE [b0241]

195. 3 phenylpropionate transport via diffusion extracellular to periplasm
   Phenylpropanoate [extracellular] ⇌ Phenylpropanoate [periplasm]
   Genes: phoE [b0241] or ompF [b0929] or ompN [b1377] or ompC [b2215]

196. Phosphonate transport via diffusion extracellular to periplasm
   Phosphonate [extracellular] ⇌ Phosphonate [periplasm]
   Genes: phoE [b0241] or ompF [b0929] or ompN [b1377] or ompC [b2215]

197. L Prolinylglycine transport via diffusion extracellular to periplasm
   L-Prolinylglycine [extracellular] ⇌ L-Prolinylglycine [periplasm]
   Genes: phoE [b0241] or ompF [b0929] or ompN [b1377] or ompC [b2215]

198. L proline transport via diffusion extracellular to periplasm
   L-Proline [extracellular] ⇌ L-Proline [periplasm]
   Genes: phoE [b0241] or ompF [b0929] or ompN [b1377] or ompC [b2215]

199. psicoselysine transporter via diffusion extracellular
   psicoselysine [extracellular] ⇌ psicoselysine [periplasm]
   Genes: ompC [b2215] or ompN [b1377] or phoE [b0241] or ompF [b0929]

200. phospho L serine transport via diffusion extracellular to periplasm
   O-Phospho-L-serine [extracellular] ⇌ O-Phospho-L-serine [periplasm]
   Genes: phoE [b0241] or ompF [b0929] or ompN [b1377] or ompC [b2215]

201. putrescine transport via diffusion extracellular to periplasm
   Putrescine [extracellular] ⇌ Putrescine [periplasm]
   Genes: phoE [b0241] or ompF [b0929] or ompN [b1377] or ompC [b2215]

202. pyruvate transport via diffusion extracellular to periplasm
   Pyruvate [extracellular] ⇌ Pyruvate [periplasm]
   Genes: phoE [b0241] or ompF [b0929] or ompN [b1377] or ompC [b2215]

203. Ribose 5 phosphate transport via diffusion extracellular to periplasm
   alpha-D-Ribose-5-phosphate [extracellular] ⇌ alpha-D-Ribose-5-phosphate [periplasm]
   Genes: phoE [b0241] or ompF [b0929] or ompN [b1377] or ompC [b2215]

204. ribose transport via diffusion extracellular to periplasm
   D-Ribose [extracellular] ⇌ D-Ribose [periplasm]
   Genes: phoE [b0241] or ompF [b0929] or ompN [b1377] or ompC [b2215]

205. L rhamnose transport via diffusion extracellular to periplasm
   L-Rhamnose [extracellular] ⇌ L-Rhamnose [periplasm]
   Genes: phoE [b0241] or ompF [b0929] or ompN [b1377] or ompC [b2215]

206. D sorbitol transport via diffusion extracellular to periplasm
   D-Sorbitol [extracellular] ⇌ D-Sorbitol [periplasm]
   Genes: phoE [b0241] or ompF [b0929] or ompN [b1377] or ompC [b2215]

207. L serine transport via diffusion extracellular to periplasm
   L-Serine [extracellular] ⇌ L-Serine [periplasm]
   Genes: phoE [b0241] or ompF [b0929] or ompN [b1377] or ompC [b2215]

208. shikimate transport via diffusion extracellular to periplasm
   Shikimate [extracellular] ⇌ Shikimate [periplasm]
   Genes: phoE [b0241] or ompF [b0929] or ompN [b1377] or ompC [b2215]

209. SO2 transport via diffusion extracellular to periplasm
   sulfur-dioxide [extracellular] ⇌ sulfur-dioxide [periplasm]
   Genes: phoE [b0241] or ompF [b0929] or ompN [b1377] or ompC [b2215]

210. sulfite transport via diffusion extracellular to periplasm
   Sulfite [extracellular] ⇌ Sulfite [periplasm]
   Genes: ompN [b1377] or ompC [b2215] or phoE [b0241] or ompF [b0929]

211. sulfate transport via diffusion extracellular to periplasm
   Sulfate [extracellular] ⇌ Sulfate [periplasm]
   Genes: phoE [b0241] or ompF [b0929] or ompN [b1377] or ompC [b2215]

212. spermidine transport via diffusion extracellular to periplasm
   Spermidine [extracellular] ⇌ Spermidine [periplasm]
   Genes: phoE [b0241] or ompF [b0929] or ompN [b1377] or ompC [b2215]

213. succinate transport via diffusion extracellular to periplasm
   Succinate [extracellular] ⇌ Succinate [periplasm]
   Genes: phoE [b0241] or ompF [b0929] or ompN [b1377] or ompC [b2215]

214. sucrose transport transport via diffusion extracellular to periplasm
   Sucrose [extracellular] ⇌ Sucrose [periplasm]
   Genes: phoE [b0241] or ompF [b0929] or ompN [b1377] or ompC [b2215]

215. sulfoaceate transport via diffusion extracellular to periplasm
   sulfoacetate [extracellular] ⇌ sulfoacetate [periplasm]
   Genes: phoE [b0241] or ompF [b0929] or ompN [b1377] or ompC [b2215]

216. Tartrate transport via diffusion extracellular to periplasm
   L-tartrate [extracellular] ⇌ L-tartrate [periplasm]
   Genes: phoE [b0241] or ompF [b0929] or ompN [b1377] or ompC [b2215]

217. taurine transport via diffusion extracellular to periplasm
   Taurine [extracellular] ⇌ Taurine [periplasm]
   Genes: phoE [b0241] or ompF [b0929] or ompN [b1377] or ompC [b2215]

218. Thiocyanate transport via diffusion extracellular to periplasm
   Thiocyanate [extracellular] ⇌ Thiocyanate [periplasm]
   Genes: phoE [b0241] or ompF [b0929] or ompN [b1377] or ompC [b2215]

219. thymidine transport via diffusion extracellular to periplasm
   Thymidine [extracellular] ⇌ Thymidine [periplasm]
   Genes: phoE [b0241] or ompF [b0929] or ompN [b1377] or ompC [b2215]

220. Thiamine transport via diffusion extracellular to periplasm
   Thiamin [extracellular] ⇌ Thiamin [periplasm]
   Genes: phoE [b0241] or ompF [b0929] or ompN [b1377] or ompC [b2215]

221. phospho L threonine transport via diffusion extracellular to periplasm
   L-Threonine-O-3-phosphate [extracellular] ⇌ L-Threonine-O-3-phosphate [periplasm]
   Genes: phoE [b0241] or ompF [b0929] or ompN [b1377] or ompC [b2215]

222. L threonine transport via diffusion extracellular to periplasm
   L-Threonine [extracellular] ⇌ L-Threonine [periplasm]
   Genes: phoE [b0241] or ompF [b0929] or ompN [b1377] or ompC [b2215]

223. thymine transport via diffusion extracellular to periplasm
   Thymine [extracellular] ⇌ Thymine [periplasm]
   Genes: ompN [b1377] or ompC [b2215] or phoE [b0241] or ompF [b0929]

224. Trimethylamine N oxide transport via diffusion extracellular to periplasm
   Trimethylamine-N-oxide [extracellular] ⇌ Trimethylamine-N-oxide [periplasm]
   Genes: phoE [b0241] or ompF [b0929] or ompN [b1377] or ompC [b2215]

225. Trimethylamine transport via diffusion extracellular to periplasm
   trimethylamine [extracellular] ⇌ trimethylamine [periplasm]
   Genes: phoE [b0241] or ompF [b0929] or ompN [b1377] or ompC [b2215]

226. trehalose transport via diffusion extracellular to periplasm
   Trehalose [extracellular] ⇌ Trehalose [periplasm]
   Genes: phoE [b0241] or ompF [b0929] or ompN [b1377] or ompC [b2215]

227. L tryptophan transport via diffusion extracellular to periplasm
   L-Tryptophan [extracellular] ⇌ L-Tryptophan [periplasm]
   Genes: phoE [b0241] or ompF [b0929] or ompN [b1377] or ompC [b2215]

228. thiosulfate transport via diffusion extracellular to periplasm
   Thiosulfate [extracellular] ⇌ Thiosulfate [periplasm]
   Genes: phoE [b0241] or ompF [b0929] or ompN [b1377] or ompC [b2215]

229. tungstate transport via diffusion extracellular to periplasm
   tungstate [extracellular] ⇌ tungstate [periplasm]
   Genes: ompC [b2215] or ompN [b1377] or phoE [b0241] or ompF [b0929]

230. tyramine transport via diffusion extracellular to periplasm
   Tyramine [extracellular] ⇌ Tyramine [periplasm]
   Genes: phoE [b0241] or ompF [b0929] or ompN [b1377] or ompC [b2215]

231. phopho L tyrosine transport via diffusion extracellular to periplasm
   Phosphotyrosine [extracellular] ⇌ Phosphotyrosine [periplasm]
   Genes: phoE [b0241] or ompF [b0929] or ompN [b1377] or ompC [b2215]

232. L tyrosine transport via diffusion extracellular to periplasm
   L-Tyrosine [extracellular] ⇌ L-Tyrosine [periplasm]
   Genes: phoE [b0241] or ompF [b0929] or ompN [b1377] or ompC [b2215]

233. UDP N acetyl D glucosamine transport via diffusion extracellular to periplasm
   UDP-N-acetyl-D-glucosamine [extracellular] ⇌ UDP-N-acetyl-D-glucosamine [periplasm]
   Genes: phoE [b0241] or ompF [b0929] or ompN [b1377] or ompC [b2215]

234. UDP N acetyl D galactosamine transport via diffusion extracellular to periplasm
   UDP-N-acetyl-D-galactosamine [extracellular] ⇌ UDP-N-acetyl-D-galactosamine [periplasm]
   Genes: phoE [b0241] or ompF [b0929] or ompN [b1377] or ompC [b2215]

235. UDPgalactose transport via diffusion extracellular to periplasm
   UDPgalactose [extracellular] ⇌ UDPgalactose [periplasm]
   Genes: phoE [b0241] or ompF [b0929] or ompN [b1377] or ompC [b2215]

236. UDP D glucuronate transport via diffusion extracellular to periplasm
   UDP-D-glucuronate [extracellular] ⇌ UDP-D-glucuronate [periplasm]
   Genes: phoE [b0241] or ompF [b0929] or ompN [b1377] or ompC [b2215]

237. UDPglucose transport via diffusion extracellular to periplasm
   UDPglucose [extracellular] ⇌ UDPglucose [periplasm]
   Genes: phoE [b0241] or ompF [b0929] or ompN [b1377] or ompC [b2215]

238. UMP transport via diffusion extracellular to periplasm
   UMP [extracellular] ⇌ UMP [periplasm]
   Genes: ompF [b0929] or ompN [b1377] or ompC [b2215] or phoE [b0241]

239. uracil transport via diffusion extracellular to periplasm
   Uracil [extracellular] ⇌ Uracil [periplasm]
   Genes: phoE [b0241] or ompF [b0929] or ompN [b1377] or ompC [b2215]

240. Urea transport via diffusion extracellular to periplasm
   Urea [extracellular] ⇌ Urea [periplasm]
   Genes: phoE [b0241] or ompF [b0929] or ompN [b1377] or ompC [b2215]

241. L valine transport via diffusion extracellular to periplasm
   L-Valine [extracellular] ⇌ L-Valine [periplasm]
   Genes: phoE [b0241] or ompF [b0929] or ompN [b1377] or ompC [b2215]

242. xanthine transport via diffusion extracellular to periplasm
   Xanthine [extracellular] ⇌ Xanthine [periplasm]
   Genes: phoE [b0241] or ompF [b0929] or ompN [b1377] or ompC [b2215]

243. XMP transport via diffusion extracellular to periplasm
   Xanthosine-5-phosphate [extracellular] ⇌ Xanthosine-5-phosphate [periplasm]
   Genes: phoE [b0241] or ompF [b0929] or ompN [b1377] or ompC [b2215]

244. xanthosine transport via diffusion extracellular to periplasm
   Xanthosine [extracellular] ⇌ Xanthosine [periplasm]
   Genes: phoE [b0241] or ompF [b0929] or ompN [b1377] or ompC [b2215]

245. L xylulose transport via diffusion extracellular to periplasm
   L-Xylulose [extracellular] ⇌ L-Xylulose [periplasm]
   Genes: phoE [b0241] or ompF [b0929] or ompN [b1377] or ompC [b2215]

246. D xylose transport via diffusion extracellular to periplasm
   D-Xylose [extracellular] ⇌ D-Xylose [periplasm]
   Genes: phoE [b0241] or ompF [b0929] or ompN [b1377] or ompC [b2215]

247. zinc Zn2 transport via diffusion extracellular to periplasm
   Zinc [extracellular] ⇌ Zinc [periplasm]
   Genes: phoE [b0241] or ompF [b0929] or ompN [b1377] or ompC [b2215]

Subsystem: Transport Outer Membrane Porin